Relations of Homo sapiens KPNA4 in Comparative Toxicogenomics Database, through Pathway Commons
This database curates links between chemicals and genes. Its gene-to-gene pairs are inferred by rule, often only because both genes are linked to the same chemical, so the cited papers may not show a direct effect.

KPNA4 changes the state of CASP3 [PMID 36515797]; IL1B [PMID 36515797]; IL6 [PMID 36515797]; NFKBIA [PMID 34427876]; RELA [PMID 34427876]; TNF [PMID 36515797].
KPNA4 controls expression of BAX [PMID 36515797]; BCL2 [PMID 36515797]; IL6 [PMID 34427876]; TNF [PMID 34427876].
KPNA4 has its expression controlled by LINC00943 [PMID 34427876]; MIR142 [PMID 34427876]; MIR671 [PMID 36515797].
KPNA4 has its state changed by ABCB1 [PMID 20595473, 32641484]; OGA.
KPNA4 is affected by Bisphenol B [PMID 34186270]; Cuprizon [PMID 34122009]; Enterolactone [PMID 19167446]; FR900359 [PMID 37730182]; Lactic Acid [PMID 30851411]; N-methyl-4-phenylpyridinium [PMID 34427876, 36515797]; N-nitrosodimethylamine [PMID 17547211]; Silver [PMID 26014281]; aristolochic acid A [PMID 33212167]; atrazine [PMID 22378314]; benzatropine [PMID 34122009]; benzo[a]pyrene diol epoxide I [PMID 20018196]; berberine [PMID 34427876]; bisphenol A [PMID 25181051, 29275510, 34186270]; cadmium atom [PMID 23369406]; calcitriol [PMID 16847355, 18614847]; cannabidiol [PMID 34122009]; clozapine [PMID 34122009]; copper(II) sulfate [PMID 19549813]; coumestrol [PMID 19167446]; cyclosporin A [PMID 20106945, 25562108]; decabromodiphenyl ether [PMID 31675489]; dimethylarsinous acid [PMID 23487506]; doxorubicin [PMID 29803840]; enzyme inhibitor [PMID 23301498].
KPNA4 is affected by haloperidol [PMID 34122009]; iron dichloride [PMID 35984750]; ivermectin [PMID 32641484, 32959892]; microcystin RR [PMID 19111056]; nickel atom [PMID 24768652, 25583101]; nickel dichloride [PMID 17547211]; ozone [PMID 35430440]; paracetamol [PMID 21420995, 29067470]; phenobarbital [PMID 19159669]; phenol [PMID 17547211]; quercetin [PMID 21632981]; sunitinib [PMID 31533062]; urethane [PMID 28818685]; valproic acid [PMID 23179753, 29154799].